MNXR189533: Melibiose transport via ABC system (import)

Reaction: melibiose [side 1] + H(+) (MNXM1) [side 1] + ADP (MNXM40333) [side 1] + phosphate (MNXM9) [side 1] = melibiose [side 2] + ATP (MNXM3) [side 1] + H2O (WATER) [side 1]
Mass and charge balanced. Transport between compartments.
Compounds:
- melibiose (named as in the source reaction)
- H(+) (MNXM1; mnx:PROTON), H, charge 1, SMILES [H+]
- ADP (MNXM40333; chebi:456216), C10H12N5O10P2, charge -3, SMILES NC1=NC=NC2=C1N=CN2[C@@H]1O[C@H](COP(=O)([O-])OP(=O)([O-])[O-])[C@@H](O)[C@H]1O
- phosphate (MNXM9; chebi:43474), HO4P, charge -2, SMILES [H]OP(=O)([O-])[O-]
- ATP (MNXM3; chebi:30616), C10H12N5O13P3, charge -4, SMILES NC1=NC=NC2=C1N=CN2[C@@H]1O[C@H](COP(=O)([O-])OP(=O)([O-])OP(=O)([O-])[O-])[C@@H](O)[C@H]1O
- H2O (WATER; mnx:WATER), H2O, charge 0, SMILES [H]O[H]

The same reaction in each source database:
- BiGG MELIBabc (Melibiose transport via ABC system (import)): ADP C10H12N5O10P2 [cytosol] + H+ [cytosol] + Melibiose C12H22O11 [cytosol] + Phosphate [cytosol] = ATP C10H12N5O13P3 [cytosol] + H2O H2O [cytosol] + Melibiose C12H22O11 [extracellular]
- VMH MELIBabc: Water [cytosol] + ATP [cytosol] + Melibiose [extracellular] => h [cytosol] + ADP [cytosol] + hydrogenphosphate [cytosol] + Melibiose [cytosol]
- VMH MELIBabcpp: Water [cytosol] + ATP [cytosol] + Melibiose [periplasm] => h [cytosol] + ADP [cytosol] + hydrogenphosphate [cytosol] + Melibiose [cytosol]
